A lipid-related gene of Mus musculus (LIPID MAPS Proteome Database).

Summary: This gene encodes a G-protein-coupled receptor bound by the lysophospholipid, sphingosine 1-phosphate. The gene product functions in endothelial cells and is involved in vascular and heart development. This receptor is highly expressed in T and B lymphocytes, and it plays a role in T cell and B cell export from peripheral lymphoid organs. This protein is bound and downregulated by FTY720, an exogenous immunosuppressant drug studied in mouse disease models for multiple sclerosis in humans. [provided by RefSeq, Jan 2010]
Disruption Phenotype: Embryonic lethality, due to impaired vascular maturation and defects in heart development. Embryos appear normal up to 11.5 dpc, but after that they display massive hemorrhage. They have a normally arborized vascular network, but present excessive sprouting angiogenesis and severe aberrations in vessel size. Their aorta and other arteries are not properly enveloped by vascular smooth muscle cells, causing hemorrhage. Likewise, small blood vessels show a marked reduction in the number of vascular pericytes. In addition, mutants display defects in heart morphogenesis, with reduced myocardial tissue and altered morphology of the heart wall and the trabeculae. Conditional knockout in endothelial cells leads to the same vascular maturation defect as that seen in homozygous knockout mice. Conditional knockout in fibroblasts leads to defects in chemotaxis, probably due to defects in the activation of SRC and PTK2/FAK1, resulting in defects in the reorganization of the actin cytoskeleton and lamellipodia formation. A T-cell-specific knockout leads to a defect in the egress of mature T-cells from the thymus into the periphery. Conditional knockout in osteoclast precursors leads to osteoporosis, due to impaired migration of osteoclast precursors and increased osteoclast attachment to the bone. {ECO:0000269 PubMed:11032855, ECO:0000269 PubMed:11726541, ECO:0000269 PubMed:12869509, ECO:0000269 PubMed:14732704, ECO:0000269 PubMed:14737169, ECO:0000269 PubMed:19204730, ECO:0000269 PubMed:21668976, ECO:0000269 PubMed:22951644}.
Function: G-protein coupled receptor for the bioactive lysosphingolipid sphingosine 1-phosphate (S1P) that seems to be coupled to the G(i) subclass of heteromeric G proteins. Signaling leads to the activation of RAC1, SRC, PTK2/FAK1 and MAP kinases. Plays an important role in cell migration, probably via its role in the reorganization of the actin cytoskeleton and the formation of lamellipodia in response to stimuli that increase the activity of the sphingosine kinase SPHK1. Required for normal chemotaxis toward sphingosine 1-phosphate. Required for normal embryonic heart development and normal cardiac morphogenesis. Plays an important role in the regulation of sprouting angiogenesis and vascular maturation. Inhibits sprouting angiogenesis to prevent excessive sprouting during blood vessel development. Required for normal egress of mature T-cells from the thymus into the blood stream and into peripheral lymphoid organs. Plays a role in the migration of osteoclast precursor cells, the regulation of bone mineralization and bone homeostasis. Plays a role in responses to oxidized 1-palmitoyl-2-arachidonoyl-sn-glycero-3-phosphocholine by pulmonary endothelial cells and in the protection against ventilator-induced lung injury. {ECO:0000269 PubMed:11032855, ECO:0000269 PubMed:11230698, ECO:0000269 PubMed:11726541, ECO:0000269 PubMed:12869509, ECO:0000269 PubMed:14732704, ECO:0000269 PubMed:14737169, ECO:0000269 PubMed:19204730, ECO:0000269 PubMed:19286607, ECO:0000269 PubMed:21668976, ECO:0000269 PubMed:22951644}.
Similarity: Belongs to the G-protein coupled receptor 1 family. {ECO:0000255 PROSITE-ProRule:PRU00521}.
Subcellular Location: Cell membrane; Multi-pass membrane protein. Endosome {ECO:0000250}. Membrane, caveola {ECO:0000250}. Note=Recruited to caveolin-enriched plasma membrane microdomains in response to oxidized 1-palmitoyl-2-arachidonoyl-sn-glycero-3- phosphocholine. Ligand binding leads to receptor internalization (By similarity). {ECO:0000250}.
Subunit: Interacts with GNAI1 and GNAI3. {ECO:0000250}.
Tissue Specificity: Expressed in a wide variety of tissues with highest levels in brain, heart and spleen. Lower levels found in kidney, liver, lung, muscle, placenta, thymus, and uterus. Very low levels in intestine, stomach and testis. According to PubMed:9931453, expressed modestly in apparent endothelial cells surrounding some blood vessels (e.g. aortic trunk). {ECO:0000269 PubMed:11032855, ECO:0000269 PubMed:9931453}.
KEGG pathways: FoxO signaling pathway
Reactome pathways: G alpha (i) signalling events
GO function: sphingolipid binding (IEA); sphingosine-1-phosphate receptor activity (IMP)
GO process: actin cytoskeleton reorganization (IMP); adenylate cyclase-inhibiting G-protein coupled receptor signaling pathway (IDA); angiogenesis (IDA); blood vessel maturation (IMP); brain development (IMP); cardiac muscle tissue growth involved in heart morphogenesis (IMP); cell migration (IMP); chemotaxis (IMP); endothelial cell differentiation (IEA); heart trabecula morphogenesis (IMP); lamellipodium assembly (IMP); negative regulation of stress fiber assembly (IEA); neuron differentiation (IEA); positive regulation of cell migration (IEA); positive regulation of cell proliferation (IMP); positive regulation of cytosolic calcium ion concentration involved in phospholipase C-activating G-protein coupled signaling pathway (IEA); positive regulation of positive chemotaxis (IEA); positive regulation of Ras GTPase activity (IEA); positive regulation of smooth muscle cell proliferation (IEA); positive regulation of transcription from RNA polymerase II promoter (IEA); regulation of bone mineralization (IMP); regulation of bone resorption (IMP); regulation of cell adhesion (IDA); sphingosine-1-phosphate signaling pathway (IMP); T cell migration (IMP); transmission of nerve impulse (IEA)
GO component: endosome (IEA); external side of plasma membrane (IMP); integral component of membrane (IEA); intrinsic component of plasma membrane (ISS)
Domains: EDG-1 sphingosine 1-phosphate receptor; G protein-coupled receptor, rhodopsin-like; GPCR, rhodopsin-like, 7TM; Sphingosine 1-phosphate receptor

The entry described above is S1pr1, sphingosine-1-phosphate receptor 1 (Mus musculus).